# LVRN
Organism: Homo sapiens
Identifier: Q6Q4G3
Protein name: Aminopeptidase Q

Regulation collected from pathway and interaction resources:
- CNTN4 (Contactin-4) acts on LVRN [Cellinker; PMID 32589946]
- EFNB1 (Ephrin-B1) acts on LVRN [Cellinker; PMID 32589946]
- L1CAM (Neural cell adhesion molecule L1) acts on LVRN [Cellinker; PMID 32589946]
- AR (Androgen receptor) regulates transcription of LVRN [HTRIdb; PMID 20610535]
- E2F4 (Transcription factor E2F4) regulates transcription of LVRN [HTRIdb; PMID 17531812]

Intercellular roles and location: adhesion, cell adhesion, cell surface enzyme, cell surface peptidase, intracellular, plasma membrane, transmembrane